EC 3.5.2.6: beta-lactamase (BRENDA) (part 7 of 44)
Reaction: A beta-lactam + H2O = a substituted beta-amino acid

Substrates and products (continued):
- benzylpenicillin + H2O -> (2R,4S)-2-[(R)-carboxy(2-phenylacetamido)methyl]-5,5-dimethyl-1,3-thiazolidine-4-carboxylic acid; further papers [Ledent 1993, Thornewell 1992, Eliasson 1992, Ellerby 1990, Heritier 2004, Girlich 2004, Poirel 2005a, Heritier 2005, Sauvage 2006, Voha 2006, Power 2006, Petrella 2006, Mammeri 2006, Yamaguchi 2005, Perilli 2006, Girlich 2007, Meziane-Cherif 2008, Doi 2008, Marchiaro 2007, Bae 2007, Michaux 2008, Ishii 2007, Rodriguez 2007, Samuelsen 2008b, Perilli 2008]
- benzylpenicillin + H2O -> (2R,4S)-2-[(R)-carboxy(2-phenylacetamido)methyl]-5,5-dimethyl-1,3-thiazolidine-4-carboxylic acid; further papers [Poirel 2009, Bebrone 2008, Lejeune 2008, Badarau 2008]
- benzylpenicillin + H2O -> (2R,4S)-2-[(R)-carboxy(2-phenylacetamido)methyl]-5,5-dimethyl-1,3-thiazolidine-4-carboxylic acid (100% relative activity to other substrates tested); Streptomyces cacaoi [Ogawara 1981]
- benzylpenicillin + H2O -> (2R,4S)-2-[(R)-carboxy(2-phenylacetamido)methyl]-5,5-dimethyl-1,3-thiazolidine-4-carboxylic acid (2.8% of the activity with cephaloridine); Laribacter hongkongensis [Lau 2005]
- benzylpenicillin + H2O -> (2R,4S)-2-[(R)-carboxy(2-phenylacetamido)methyl]-5,5-dimethyl-1,3-thiazolidine-4-carboxylic acid (3% relative activity to cephaloridine); Proteus penneri [Grace 1986]
- benzylpenicillin + H2O -> (2R,4S)-2-[(R)-carboxy(2-phenylacetamido)methyl]-5,5-dimethyl-1,3-thiazolidine-4-carboxylic acid (670% of the activity with amoxicillin); Shewanella livingstonensis [Poirel 2005b]
- benzylpenicillin + H2O -> (2R,4S)-2-[(R)-carboxy(2-phenylacetamido)methyl]-5,5-dimethyl-1,3-thiazolidine-4-carboxylic acid (best substrate); [Haemophilus] ducreyi [Lawung 2001]
- benzylpenicillin + H2O -> (2R,4S)-2-[(R)-carboxy(2-phenylacetamido)methyl]-5,5-dimethyl-1,3-thiazolidine-4-carboxylic acid (beta-lactamase A); Cupriavidus necator [Sebo 1987]
- benzylpenicillin + H2O -> (2R,4S)-2-[(R)-carboxy(2-phenylacetamido)methyl]-5,5-dimethyl-1,3-thiazolidine-4-carboxylic acid (beta-lactamase III); Bacillus cereus, Bacillus cereus 569/H/9 [Conolly 1983]
- benzylpenicillin + H2O -> (2R,4S)-2-[(R)-carboxy(2-phenylacetamido)methyl]-5,5-dimethyl-1,3-thiazolidine-4-carboxylic acid (beta-lactamases CTX-M-25); Escherichia coli [Munday 2004]
- benzylpenicillin + H2O -> (2R,4S)-2-[(R)-carboxy(2-phenylacetamido)methyl]-5,5-dimethyl-1,3-thiazolidine-4-carboxylic acid (beta-lactamases CTX-M-26); Klebsiella pneumoniae [Munday 2004]
- benzylpenicillin + H2O -> (2R,4S)-2-[(R)-carboxy(2-phenylacetamido)methyl]-5,5-dimethyl-1,3-thiazolidine-4-carboxylic acid (plasmid-encoded, pBC1e, beta-lactamase ACT-1); Escherichia coli [Bauvois 2005]
- benzylpenicillin + H2O -> (2R,4S)-2-[(R)-carboxy(2-phenylacetamido)methyl]-5,5-dimethyl-1,3-thiazolidine-4-carboxylic acid (plasmid-encoded, pBC2e, beta-lactamase MIR-1); Escherichia coli [Bauvois 2005]
- benzylpenicillin + H2O -> (2R,4S)-2-[(R)-carboxy(2-phenylacetamido)methyl]-5,5-dimethyl-1,3-thiazolidine-4-carboxylic acid (plasmid-encoded, pBC3e, beta-lactamase CMY-1); Escherichia coli [Bauvois 2005]
- benzylpenicillin + H2O -> (2R,4S)-2-[(R)-carboxy(2-phenylacetamido)methyl]-5,5-dimethyl-1,3-thiazolidine-4-carboxylic acid (plasmid-encoded, pBC4e, beta-lactamase CMY-2); Escherichia coli [Bauvois 2005]
- benzylpenicillin + H2O -> (2R,4S)-2-[(R)-carboxy[(phenylacetyl)amino]methyl]-5,5-dimethyl-1,3-thiazolidine-4-carboxylic acid; plasmid pGEM-T-easy, plasmid pQE32Chl17, Pseudomonas aeruginosa, Acinetobacter bereziniae [Baurin 2009, De Wals 2009, Lassaux 2011, Borgianni 2011, Bonnin 2012]
- biapenem + H2O -> (4R,5S)-5-[(1S,2R)-1-carboxy-2-hydroxypropyl]-3-[(6,7-dihydro-5H-pyrazolo[1,2-a][1,2,4]triazol-4-ium-6-yl)sulfanyl]-4-methyl-4,5-dihydro-1H-pyrrole-2-carboxylate; Stenotrophomonas maltophilia, Aeromonas sobria, Aeromonas sobria AER14M, Aeromonas hydrophila, Pseudomonas aeruginosa [Crowder 1998, Yang 1996, Garrity 2004, Garau 2005, Tsuchimochi 2008, Bebrone 2008, Lassaux 2011]
- Bocillin-FL + H2O -> ? (activity analysis with Bocillin-FL, a fluorescent penicillin); Mycolicibacterium smegmatis [Bansal 2017]
- carbapenem + H2O -> [(2R)-2,3-dihydro-1H-pyrrol-2-yl]acetic acid; Serratia fonticola, Pseudomonas putida, Aeromonas hydrophila [Fonseca 2007, Koh 2008, Bebrone 2008]
- carbenicillin + H2O -> (2R,4S)-2-((R)-carboxy[2-carboxy(phenyl)acetamido]methyl)-5,5-dimethyl-1,3-thiazolidine-4-carboxylic acid; Mycolicibacterium smegmatis [Bansal 2017]
- carbenicillin + H2O -> (2R,4S)-2-{(R)-carboxy[2-carboxy(phenyl)acetamido]methyl}-5,5-dimethyl-1,3-thiazolidine-4-carboxylic acid; Clostridium butyricum, Clostridium butyricum CB269, Citrobacter freundii, Citrobacter freundii GN7391, Citrobacter koseri, Citrobacter koseri VAN, Bacillus sp. (in: Bacteria), Bacillus sp. (in: Bacteria) No. 170, Pseudomonas aeruginosa, Streptomyces sp., Streptomyces sp. E750-3, Pseudomonas aeruginosa Dalgleish, Pseudomonas aeruginosa PU21 RPL11, Streptomyces albus, Escherichia coli, Bacillus cereus, Bacillus cereus 569/H/9, Escherichia coli DH5-alpha, Serratia fonticola, Bacteroides fragilis, Aeromonas sobria, Aeromonas sobria AER14M, Aeromonas sobria 163a, [Haemophilus] ducreyi, Mycolicibacterium fortuitum, Aliivibrio fischeri, Photobacterium phosphoreum, Pseudomonas putida, Chryseobacterium indologenes, Brachyspira pilosicoli, Brachyspira pilosicoli BM4442, Serratia marcescens, Psychrobacter immobilis, Pseudomonas fluorescens, Enterobacter cloacae, Pseudomonas fluorescens TAE4, Enterobacter cloacae 908R, Kluyvera ascorbata, Serratia fonticola UTAD54 [Magot 1981, Tajima 1980, Philippon 1980, Sunaga 1979, Matthew 1978, Ogawara 1978, Matthew 1977, Johnson 1975, Richmond 1975a, Ogawara 1975, Furth 1975, Davies 1974, Lin 1998, Peduzzi 1997, Toney 1997, Yang 1996, Walsh 1996, Lim 2001, Lawung 2001, Castanheira 2004, Sauvage 2006, Weng 2004, Lin 2005, Docquier 2003, Perilli 2006]
- carbenicillin + H2O -> (2R,4S)-2-{(R)-carboxy[2-carboxy(phenyl)acetamido]methyl}-5,5-dimethyl-1,3-thiazolidine-4-carboxylic acid; further papers [Meziane-Cherif 2008, Michaux 2008, Rodriguez 2007, Samuelsen 2008b, Lassaux 2011, Fonseca 2011]
- carbenicillin + H2O -> (2R,4S)-2-{(R)-carboxy[2-carboxy(phenyl)acetamido]methyl}-5,5-dimethyl-1,3-thiazolidine-4-carboxylic acid (66% relative activity to benzylpenicillin); Streptomyces cacaoi [Ogawara 1981]
- carbenicillin + H2O -> (2R,4S)-2-{(R)-carboxy[2-carboxy(phenyl)acetamido]methyl}-5,5-dimethyl-1,3-thiazolidine-4-carboxylic acid (low hydrolysis rate); Bacillus cereus [Bhopale 1993]
- cefaclor + H2O -> (2R)-2-[(R)-{[(2R)-2-amino-2-phenylacetyl]amino}(carboxy)methyl]-5-chloro-3,6-dihydro-2H-1,3-thiazine-4-carboxylic acid; Stenotrophomonas maltophilia, Moraxella catarrhalis, Escherichia coli [Crowder 1998, Eliasson 1992, Garrity 2004, Hu 2009a]
- cefadroxil + H2O -> (2R)-2-[(R)-{[(2R)-2-amino-2-(4-hydroxyphenyl)acetyl]amino}(carboxy)methyl]-5-methyl-3,6-dihydro-2H-1,3-thiazine-4-carboxylic acid; Stenotrophomonas maltophilia [Crowder 1998]
- cefaloridine + H2O -> (2R)-2-{(R)-carboxy[2-(thiophen-2-yl)acetamido]methyl}-5-[(pyridin-1-ium-1-yl)methyl]-3,6-dihydro-2H-1,3-thiazine-4-carboxylate; Escherichia coli [Ishii 2007]
- cefaloridine + H2O -> (2R)-2-{(R)-carboxy[2-(thiophen-2-yl)acetamido]methyl}-5-[(pyridin-1-ium-1-yl)methyl]-3,6-dihydro-2H-1,3-thiazine-4-carboxylate (25% of the activity with amoxicillin); Shewanella livingstonensis [Poirel 2005b]
- cefaloridine + H2O -> (2R)-2-{(R)-carboxy[2-(thiophen-2-yl)acetamido]methyl}-5-[(pyridin-1-ium-1-yl)methyl]-3,6-dihydro-2H-1,3-thiazine-4-carboxylate (3% of the activity with amoxicillin); Shewanella frigidimarina [Poirel 2005b]
- cefalotin + H2O -> (2R)-5-[(acetyloxy)methyl]-2-[(R)-carboxy[2-(thiophen-2-yl)acetamido]methyl]-3,6-dihydro-2H-1,3-thiazine-4-carboxylic acid; Klebsiella pneumoniae, Escherichia coli [Makena 2015]
- cefalotin + H2O -> (2R)-5-[(acetyloxy)methyl]-2-{(R)-carboxy[2-(thiophen-2-yl)acetamido]methyl}-3,6-dihydro-2H-1,3-thiazine-4-carboxylic acid; Escherichia coli, Escherichia coli JM109, Yersinia enterocolitica, Yersinia enterocolitica Y56, Yersinia enterocolitica IP97, Acinetobacter baylyi, Pseudomonas putida, Klebsiella pneumoniae [Trehan 2001, de la Prieta 2006, Ishii 2007, Beceiro 2007, Koh 2008, Chen 2009, Perez-Llarena 2008]
- cefalotin + H2O -> (2R)-5-[(acetyloxy)methyl]-2-{(R)-carboxy[2-(thiophen-2-yl)acetamido]methyl}-3,6-dihydro-2H-1,3-thiazine-4-carboxylic acid (3% of the activity with amoxicillin); Shewanella frigidimarina [Poirel 2005b]
- cefalotin + H2O -> (2R)-5-[(acetyloxy)methyl]-2-{(R)-carboxy[2-(thiophen-2-yl)acetamido]methyl}-3,6-dihydro-2H-1,3-thiazine-4-carboxylic acid (8% of the activity with amoxicillin); Shewanella livingstonensis [Poirel 2005b]
- cefamandole + H2O -> (2R)-2-[(R)-carboxy{[(2R)-2-hydroxy-2-phenylacetyl]amino}methyl]-5-{[(1-methyl-1H-tetrazol-5-yl)sulfanyl]methyl}-3,6-dihydro-2H-1,3-thiazine-4-carboxylic acid; Pseudomonas aeruginosa, Serratia fonticola, Escherichia coli, Staphylococcus aureus, Mycobacterium tuberculosis [Murata 1981, Peduzzi 1997, Ledent 1993, Zygmunt 1992, Hugonnet 2007]
- cefazolin + H2O -> (2R)-2-[(R)-carboxy[(1H-tetrazol-1-ylacetyl)amino]methyl]-5-[[(5-methyl-1,3,4-thiadiazol-2-yl)sulfanyl]methyl]-3,6-dihydro-2H-1,3-thiazine-4-carboxylic acid; Morganella morganii, Psychrobacter immobilis, Psychrobacter immobilis A5, Escherichia coli, Staphylococcus aureus, Chryseobacterium indologenes, Serratia marcescens, Pseudomonas fluorescens, Enterobacter cloacae, Klebsiella aerogenes, Klebsiella aerogenes SS-13, Aeromonas enteropelogenes, plasmid pQE32Chl17 [Fujii-Kuriyama 1977, Feller 1997, Ledent 1993, Zygmunt 1992, Perilli 2006, Michaux 2008, Perilli 2008, De Luca 2010, De Wals 2009]
- cefazolin + H2O -> (2R)-2-[(R)-carboxy[(1H-tetrazol-1-ylacetyl)amino]methyl]-5-[[(5-methyl-1,3,4-thiadiazol-2-yl)sulfanyl]methyl]-3,6-dihydro-2H-1,3-thiazine-4-carboxylic acid (plasmid-encoded, pBC1e, beta-lactamase ACT-1); Escherichia coli [Bauvois 2005]
- cefazolin + H2O -> (2R)-2-[(R)-carboxy[(1H-tetrazol-1-ylacetyl)amino]methyl]-5-[[(5-methyl-1,3,4-thiadiazol-2-yl)sulfanyl]methyl]-3,6-dihydro-2H-1,3-thiazine-4-carboxylic acid (plasmid-encoded, pBC2e, beta-lactamase MIR-1); Escherichia coli [Bauvois 2005]
- cefazolin + H2O -> (2R)-2-[(R)-carboxy[(1H-tetrazol-1-ylacetyl)amino]methyl]-5-[[(5-methyl-1,3,4-thiadiazol-2-yl)sulfanyl]methyl]-3,6-dihydro-2H-1,3-thiazine-4-carboxylic acid (plasmid-encoded, pBC3e, beta-lactamase CMY-1); Escherichia coli [Bauvois 2005]
- cefazolin + H2O -> (2R)-2-[(R)-carboxy[(1H-tetrazol-1-ylacetyl)amino]methyl]-5-[[(5-methyl-1,3,4-thiadiazol-2-yl)sulfanyl]methyl]-3,6-dihydro-2H-1,3-thiazine-4-carboxylic acid (plasmid-encoded, pBC4e, beta-lactamase CMY-2); Escherichia coli [Bauvois 2005]
- cefazolin + H2O -> (2R)-2-[(R)-carboxy[2-(1H-tetrazol-1-yl)acetamido]methyl]-5-[[(5-methyl-1,3,4-thiadiazol-2-yl)sulfanyl]methyl]-3,6-dihydro-2H-1,3-thiazine-4-carboxylic acid; Aeromonas veronii, Bacteroides fragilis, Stenotrophomonas maltophilia [Zhang 2014]
- cefcapene + H2O -> (2R)-2-[(R)-{[(2Z)-2-(2-amino-1,3-thiazol-4-yl)pent-2-enoyl]amino}(carboxy)methyl]-5-[(carbamoyloxy)methyl]-3,6-dihydro-2H-1,3-thiazine-4-carboxylic acid; Escherichia coli [Ishii 2007]
- cefdinir + H2O -> (2R)-2-[(R)-{[(2Z)-2-(2-amino-1,3-thiazol-4-yl)-2-(hydroxyimino)acetyl]amino}(carboxy)methyl]-5-ethenyl-3,6-dihydro-2H-1,3-thiazine-4-carboxylic acid; Escherichia coli [Ishii 2007]
- cefepime + H2O -> (2R)-2-[(R)-[[(2Z)-2-(2-amino-1,3-thiazol-4-yl)-2-(methoxyimino)acetyl]amino](carboxy)methyl]-5-[(1-methylpyrrolidin-1-ium-1-yl)methyl]-3,6-dihydro-2H-1,3-thiazine-4-carboxylate; Klebsiella pneumoniae, Klebsiella pneumoniae NU2936 [Oguri 2014]
- cefepime + H2O -> (2R)-2-[(R)-[[(2Z)-2-(2-amino-1,3-thiazol-4-yl)-2-(methoxyimino)acetyl]amino](carboxy)methyl]-5-[(1-methylpyrrolidinium-1-yl)methyl]-3,6-dihydro-2H-1,3-thiazine-4-carboxylate; Escherichia coli, Stenotrophomonas maltophilia, Serratia fonticola, Escherichia coli HKY28, Pseudomonas aeruginosa, Janthinobacterium lividum, Enterobacter cloacae, Morganella morganii subsp. morganii, Pseudomonas putida, Alkalihalobacillus clausii, Escherichia coli TUM1121, Kluyvera ascorbata, Pseudomonas aeruginosa SL2, Klebsiella pneumoniae, Klebsiella aerogenes, Shigella sonnei, Shigella sonnei UIH-1, Burkholderia cenocepacia, Aeromonas enteropelogenes, Pseudomonas aeruginosa PS297, Serratia fonticola UTAD54, uncultured bacterium [Vakulenko 1999, Crowder 1998, Peduzzi 1997, Doi 2004, Castanheira 2004, Docquier 2004, Poirel 2005a, Gacar 2005, Power 2006, Docquier 2003, Girlich 2007, Marchiaro 2007, Ishii 2007, Rodriguez 2007, Juan 2008, Koh 2008, Mendonca 2008, Samuelsen 2008b, Perilli 2008, Mammeri 2009, Nagano 2009, Poirel 2009, Leonard 2008, De Luca 2010, Docquier 2009]
- cefepime + H2O -> (2R)-2-[(R)-[[(2Z)-2-(2-amino-1,3-thiazol-4-yl)-2-(methoxyimino)acetyl]amino](carboxy)methyl]-5-[(1-methylpyrrolidinium-1-yl)methyl]-3,6-dihydro-2H-1,3-thiazine-4-carboxylate; further papers [Borgianni 2011, Santella 2011, Fonseca 2011, Lee 2011, Cha 2016]
- cefepime + H2O -> (2R)-2-[(R)-[[(2Z)-2-(2-amino-1,3-thiazol-4-yl)-2-(methoxyimino)acetyl]amino](carboxy)methyl]-5-[(1-methylpyrrolidinium-1-yl)methyl]-3,6-dihydro-2H-1,3-thiazine-4-carboxylate (1.05% of the activity with cephaloridine); Laribacter hongkongensis [Lau 2005]

References:
[Sebo 1987] Sebo, P.; Stastna, J. Identification of an inducible penicillinase of the lithoautotrophic hydrogen-oxidizing bacterium Alcaligenes eutrophus (1987), Folia Microbiol. (Praha), 32, 376-381.
[Grace 1986] Grace, M.E.; Gregory, F.M.; Hung, P.P.; Fu, K.P. Purification and properties of a beta-lactamase from Proteus penneri (1986), J. Antibiot., 7, 938-942.
[Conolly 1983] Conolly, A.K.; Waley, S.G. Characterization of the membrane beta-lactamase in Bacillus cereus 569/H/9 (1983), Biochemistry, 22, 4647-4651.
[Magot 1981] Magot, M. Some properties of the Clostridium butyricum group beta-lactamase (1981), J. Gen. Microbiol., 127, 113-119.
[Murata 1981] Murata, T.; Minami, S.; Yasuda, K.; Iyobe, S.; Inoue, M.; Mitsuhashi, S. Purification and properties of cephalosporinase from Pseudomonas aeruginosa (1981), J. Antibiot., 9, 1164-1170.
[Tajima 1980] Tajima, M.; Takenouchi, Y.; Sugawara, S.; Inoue, M.; Mitsuhashi, S. Purification and properties of chromosomally mediated beta-lactamase from Citrobacter freundii GN7391 (1980), J. Gen. Microbiol., 121, 449-456.
[Ogawara 1981] Ogawara, H.; Mantoku, A.; Shimada, S. beta-Lactamase from Streptomyces cacaoi. Purification and properties (1981), J. Biol. Chem., 256, 2649-2655.
[Philippon 1980] Philippon, A.; Paul, G.; Barthelemy, M.; Labia, R.; Nevot, P. Properties of the beta-lactamase (penicillase) produced by Levinea malonatica (1980), FEMS Microbiol. Lett., 8, 191-194.
[Sunaga 1979] Sunaga, T.; Akiba, T.; Horikoshi, K. Separation and properties of penicillinase of an alkalophilic Bacillus (1979), Agric. Biol. Chem., 43, 477-480.
[Matthew 1978] Matthew, M. Properies of the beta-lactamase specified by the Pseudomonas plasmid R151 (1978), FEMS Microbiol. Lett., 4, 241-244.
[Ogawara 1978] Ogawara, H.; Minagawa, T.; Nishizaki, H. Property of the beta-lactamase from Streptomyces E750-3 (1978), J. Antibiot., 9, 923-925.
[Matthew 1977] Matthew, M.; Sykes, R.B. Properties of the beta-lactamase specified by the Pseudomonas plasmid RPL11 (1977), J. Bacteriol., 132, 341-345.
[Fujii-Kuriyama 1977] Fujii-Kuriyama, Y.; Yamamoto, M.; Sugawara, S. Purification and properties of beta-lactamase from Proteus morganii (1977), J. Bacteriol., 131, 726-734.
[Johnson 1975] Johnson, K.; Duez, C.; Frere, J.M.; Ghuysen, J.M. beta-Lactamases (Actinomycetes species) (1975), Methods Enzymol., 43, 687-698.
[Richmond 1975a] Richmond, M.H. beta-Lactamase (Escherichia coli) R+TEM (1975), Methods Enzymol., 43, 672-677.
[Ogawara 1975] Ogawara, H.; Umezawa, H. Bacillus cereus beta-lactamase. Reaction with N-bromosuccinimide and the properties of the product (1975), Biochim. Biophys. Acta, 391, 435-447.
[Furth 1975] Furth, A.J. Purification and properties of a constitutive beta-lactamase from Pseudomonas aeruginosa strain Dalgleish (1975), Biochim. Biophys. Acta, 377, 431-443.
[Davies 1974] Davies, R.B.; Abrahym, E.P. Separation, purification and properties of beta-lactamase I and beta-lactamase II from Bacillus cereus 569/H/9 (1974), Biochem. J., 143, 115-127.
[Vakulenko 1999] Vakulenko, S.B.; Taibi-Tronche, P.; Toth, M.; Massova, I.; Lerner, S.A.; Mobashery, S. Effects on substrate profile by mutational substitutions at position 164 and 179 of the class A TEMpUC19beta-lactamase from Escherichia coli (1999), J. Biol. Chem., 274, 23052-23060.
[Lin 1998] Lin, S.; Thomas, M.; Shlaes, D.M.; Rudin, S.D.; Knox, J.R.; Anderson, V.; Bonomo, R.A. Kinetic analysis of an inhibitor-resistant variant of the OHIO-1 beta-lactamase, an SHV-family class A enzyme (1998), Biochem. J., 333, 395-400.
[Crowder 1998] Crowder, M.W.; Walsh, T.R.; Banovic, L.; Pettit, M.; Spencer, J. Overexpression, purification, and characterization of the cloned metallo-beta-lactamase L1 from Stenotrophomonas maltophilia (1998), Antimicrob. Agents Chemother., 42, 921-926.
[Peduzzi 1997] Peduzzi, J.; Farzaneh, S.; Reynaud, A.; Barthelemy, M.; Labia, R. Characterization and amino acid sequence analysis of a new oxyimino cephalosporin-hydrolysing class A beta-lactamase from Serratia fonticolc CUV (1997), Biochim. Biophys. Acta, 1341, 58-70.
[Toney 1997] Toney, J.H.; Wu, J.K.; Overbye, K.M.; Thompson, C.M.; Pompliano, D.L. High-yield expression, purification, and characterization of active, soluble Bacteroides fragilis metallo-beta-lactamase, CcrA (1997), Protein Expr. Purif., 9, 355-362.
[Feller 1997] Feller, G.; Zekhnini, Z.; Lamotte-Brasseur, J.; Gerday, C. Enzymes from cold-adapted microorganisms: the class C beta-lactamase from antarctic psychrophile Psychrobacter immobilis A5 (1997), Eur. J. Biochem., 244, 186-191.
[Yang 1996] Yang, A.; Bush, K. Biochemical characterization of the carbapenem-hydrolyzing beta-lactamse AsbM1 from Aeromonas sobria AER 14M; a member of a novel subgroup of metallo-beta-lactamases (1996), FEMS Microbiol. Lett., 137, 193-200.
[Walsh 1996] Walsh, T.R.; Gamblin, S.; Emery, D.; McGowan, A.P.; Bennett, P.M. Enzyme kinetics and biochemical analysis of ImiS, the metallo-beta-lactamase from Aeromonas sobria 163a (1996), J. Antimicrob. Chemother., 37, 423-431.
[Bhopale 1993] Bhopale, G.M.; Naik, S.R. Penicillinase as a potenitial enzyme marker for enzyme linked immunosorbent assay and its application in immunodiagnostics (1993), Hindustan Antibiot. Bull., 35, 157-172.
[Ledent 1993] Ledent, P.; Raquet, X.; Joris, B.; Van Beeumen, J.; Frere, J.M. A comparative study of beta-lactamases (1993), Biochem. J., 292, 439-443.
[Thornewell 1992] Thornewell, J.; Waley, G. Site-directed mutagenesis and substrate-induced inactivation of beta-lactamase I (1992), Biochem. J., 288, 1045-1051.
[Eliasson 1992] Eliasson, I.; Kamme, C.; Vang, M.; Waley, S.G. Characterization of cell-bound papain-soluble beta-lactamases in BRO-1 and BRO-2 producing strains of Moraxella (Branhamella) catarrhalis and Moraxella nonliquefaciens (1992), Eur. J. Clin. Microbiol. Infect. Dis., 11, 313-321.
[Zygmunt 1992] Zygmunt, D.J.; Stratton, C.W.; Kernodle, D.S. Characterization of four beta-lactamases produced by Straphylococcus aureus (1992), Antimicrob. Agents Chemother., 36, 440-445.
[Ellerby 1990] Ellerby, L.M.; Escobar, W.A.; Fink, A.L.; Mitchinson, C.; Wells, J.A. The role of lysine-234 in beta-lactamase catalysis probed by site directed mutagenesis (1990), Biochemistry, 29, 5797-5806.
[Lim 2001] Lim, D.; Sanschagrin, F.; Passmore, L.; De Castro, L.; Levesque, R.C.; Strynadka, N.C. Insights into the molecular basis for the carbenicillinase activity of PSE-4 beta-lactamase from crystallographic and kinetic studies (2001), Biochemistry, 40, 395-402.
[Trehan 2001] Trehan, I.; Beadle, B.M.; Shoichet, B.K. Inhibition of AmpC beta-lactamase through a destabilizing interaction in the active site (2001), Biochemistry, 40, 7992-7999.
[Garrity 2004] Garrity, J.D.; Carenbauer, A.L.; Herron, L.R.; Crowder, M.W. Metal binding Asp-120 in metallo-beta-lactamase L1 from Stenotrophomonas maltophilia plays a crucial role in catalysis (2004), J. Biol. Chem., 279, 920-927.
[Lawung 2001] Lawung, R.; Prachayasittikul, V.; Bulow, L. Purification and characterization of a beta-lactamase from Haemophilus ducreyi in Escherichia coli (2001), Protein Expr. Purif., 23, 151-158.
[Heritier 2004] Heritier, C.; Poirel, L.; Nordmann, P. Genetic and biochemical characterization of a chromosome-encoded carbapenem-hydrolyzing ambler class D beta-lactamase from Shewanella algae (2004), Antimicrob. Agents Chemother., 48, 1670-1675.
[Girlich 2004] Girlich, D.; Naas, T.; Nordmann, P. Biochemical characterization of the naturally occurring oxacillinase OXA-50 of Pseudomonas aeruginosa (2004), Antimicrob. Agents Chemother., 48, 2043-2048.
[Doi 2004] Doi, Y.; Wachino, J.; Ishiguro, M.; Kurokawa, H.; Yamane, K.; Shibata, N.; Shibayama, K.; Yokoyama, K.; Kato, H.; Yagi, T.; Arakawa, Y. Inhibitor-sensitive AmpC beta-lactamase variant produced by an Escherichia coli clinical isolate resistant to oxyiminocephalosporins and cephamycins (2004), Antimicrob. Agents Chemother., 48, 2652-2658.
[Castanheira 2004] Castanheira, M.; Toleman, M.A.; Jones, R.N.; Schmidt, F.J.; Walsh, T.R. Molecular characterization of a beta-lactamase gene, blaGIM-1, encoding a new subclass of metallo-beta-lactamase (2004), Antimicrob. Agents Chemother., 48, 4654-4661.
[Docquier 2004] Docquier, J.D.; Lopizzo, T.; Liberatori, S.; Prenna, M.; Thaller, M.C.; Frere, J.M.; Rossolini, G.M. Biochemical characterization of the THIN-B metallo-beta-lactamase of Janthinobacterium lividum (2004), Antimicrob. Agents Chemother., 48, 4778-4783.
[Munday 2004] Munday, C.J.; Boyd, D.A.; Brenwald, N.; Miller, M.; Andrews, J.M.; Wise, R.; Mulvey, M.R.; Hawkey, P.M. Molecular and kinetic comparison of the novel extended-spectrum beta-lactamases CTX-M-25 and CTX-M-26 (2004), Antimicrob. Agents Chemother., 48, 4829-4834.
[Lau 2005] Lau, S.K.; Ho, P.L.; Li, M.W.; Tsoi, H.W.; Yung, R.W.; Woo, P.C.; Yuen, K.Y. Cloning and characterization of a chromosomal class C beta-lactamase and its regulatory gene in Laribacter hongkongensis (2005), Antimicrob. Agents Chemother., 49, 1957-1964.
[Poirel 2005a] Poirel, L.; Brinas, L.; Verlinde, A.; Ide, L.; Nordmann, P. BEL-1, a novel clavulanic acid-inhibited extended-spectrum beta-lactamase, and the class 1 integron In120 in Pseudomonas aeruginosa (2005), Antimicrob. Agents Chemother., 49, 3743-3748.
[Heritier 2005] Heritier, C.; Poirel, L.; Fournier, P.E.; Claverie, J.M.; Raoult, D.; Nordmann, P. Characterization of the naturally occurring oxacillinase of Acinetobacter baumannii (2005), Antimicrob. Agents Chemother., 49, 4174-4179.
[Bauvois 2005] Bauvois, C.; Ibuka, A.S.; Celso, A.; Alba, J.; Ishii, Y.; Frere, J.M.; Galleni, M. Kinetic properties of four plasmid-mediated AmpC beta-lactamases (2005), Antimicrob. Agents Chemother., 49, 4240-4246.
[Gacar 2005] Gacar, G.G.; Midilli, K.; Kolayli, F.; Ergen, K.; Gundes, S.; Hosoglu, S.; Karadenizli, A.; Vahaboglu, H. Genetic and enzymatic properties of metallo-beta-lactamase VIM-5 from a clinical isolate of Enterobacter cloacae (2005), Antimicrob. Agents Chemother., 49, 4400-4403.
[Sauvage 2006] Sauvage, E.; Fonze, E.; Quinting, B.; Galleni, M.; Frere, J.M.; Charlier, P. Crystal structure of the Mycobacterium fortuitum class A beta-lactamase: structural basis for broad substrate specificity (2006), Antimicrob. Agents Chemother., 50, 2516-2521.
[Voha 2006] Voha, C.; Docquier, J.D.; Rossolini, G.M.; Fosse, T. Genetic and biochemical characterization of FUS-1 (OXA-85), a narrow-spectrum class D beta-lactamase from Fusobacterium nucleatum subsp. polymorphum (2006), Antimicrob. Agents Chemother., 50, 2673-2679.
[Power 2006] Power, P.; Galleni, M.; Ayala, J.A.; Gutkind, G. Biochemical and molecular characterization of three new variants of AmpC beta-lactamases from Morganella morganii (2006), Antimicrob. Agents Chemother., 50, 962-967.
[Weng 2004] Weng, S.F.; Chao, Y.F.; Lin, J.W. Identification and characteristic analysis of the ampC gene encoding beta-lactamase from Vibrio fischeri (2004), Biochem. Biophys. Res. Commun., 314, 838-843.
[Lin 2005] Lin, J.W.; Weng, S.F.; Chao, Y.F.; Chung, Y.T. Characteristic analysis of the ampC gene encoding beta-lactamase from Photobacterium phosphoreum (2005), Biochem. Biophys. Res. Commun., 326, 539-547.
[Petrella 2006] Petrella, S.; Renard, M.; Ziental-Gelus, N.; Clermont, D.; Jarlier, V.; Sougakoff, W. Characterization of the chromosomal class A beta-lactamase CKO from Citrobacter koseri (2006), FEMS Microbiol. Lett., 254, 285-292.
[Mammeri 2006] Mammeri, H.; Poirel, L.; Nazik, H.; Nordmann, P. Cloning and functional characterization of the ambler class C beta-lactamase of Yersinia ruckeri (2006), FEMS Microbiol. Lett., 257, 57-62.
[Poirel 2005b] Poirel, L.; Heritier, C.; Nordmann, P. Genetic and biochemical characterization of the chromosome-encoded class B beta-lactamases from Shewanella livingstonensis (SLB-1) and Shewanella frigidimarina (SFB-1) (2005), J. Antimicrob. Chemother., 55, 680-685.
[de la Prieta 2006] de la Prieta, M.C.; Francia, M.V.; Seoane, A.; Lobo, J.M. Characterization of defective beta-lactamase genes in Yersinia enterocolitica (2006), J. Antimicrob. Chemother., 58, 661-664.
[Yamaguchi 2005] Yamaguchi, Y.; Kuroki, T.; Yasuzawa, H.; Higashi, T.; Jin, W.; Kawanami, A.; Yamagata, Y.; Arakawa, Y.; Goto, M.; Kurosaki, H. Probing the role of Asp-120(81) of metallo-beta-lactamase (IMP-1) by site-directed mutagenesis, kinetic studies, and X-ray crystallography (2005), J. Biol. Chem., 280, 20824-20832.
[Garau 2005] Garau, G.; Bebrone, C.; Anne, C.; Galleni, M.; Frere, J.M.; Dideberg, O. A metallo-beta-lactamase enzyme in action: crystal structures of the monozinc carbapenemase CphA and its complex with biapenem (2005), J. Mol. Biol., 345, 785-795.
[Docquier 2003] Docquier, J.D.; Riccio, M.L.; Mugnaioli, C.; Luzzaro, F.; Endimiani, A.; Toniolo, A.; Amicosante, G.; Rossolini, G.M. IMP-12, a new plasmid-encoded metallo-beta-lactamase from a Pseudomonas putida clinical isolate. (2003), Antimicrob. Agents Chemother., 47, 1522-1528.
[Perilli 2006] Perilli, M.; Caporale, B.; Celenza, G.; Pellegrini, C.; Docquier, J.D.; Mezzatesta, M.; Rossolini, G.M.; Stefani, S.; Amicosante, G. Identification and characterization of a new metallo-beta-lactamase, IND-5, from a clinical isolate of Chryseobacterium indologenes (2006), Antimicrob. Agents Chemother., 51, 2988-2990.
[Girlich 2007] Girlich, D. ; Leclercq, R. ; Naas, T.; Nordmanni, P. Molecular and biochemical characterization of the chromosome-encoded class A beta-lactamase BCL-1 from Bacillus clausii (2007), Antimicrob. Agents Chemother., 51, 4009-4014.
[Fonseca 2007] Fonseca, F.; Sarmento, A.C.; Henriques, I.; Samyn, B.; van Beeumen, J.; Domingues,P.; Domingues, M.R.; Saavedra, M.J.; and Correia, A. Biochemical characterization of SFC-1, a class A carbapenem-hydrolyzing beta-lactamase (2007), Antimicrob. Agents Chemother., 51, 4512-4514.
[Meziane-Cherif 2008] Meziane-Cherif, D.; Lambert, T.; Dupechez, M.; Courvalin, P.; Galimand, M. Genetic and biochemical characterization of OXA-63, a new class D beta lactamase from Brachyspira pilosicoli BM4442 (2008), Antimicrob. Agents Chemother., 52, 1264-1268.
[Doi 2008] Doi, Y.; Poirel, L.; Paterson, D.L.; Nordmann, P. Characterization of a naturally occurring class D beta-lactamase from Achromobacter xylosoxidans (2008), Antimicrob. Agents Chemother., 52, 1952-1956.
[Marchiaro 2007] Marchiaro, P.; Tomatis, P.E.; Mussi, M.A.; Pasteran, F.; Viale, A.M; Limansky, A.S.; Vila, A.J. Biochemical characterization of metallo-beta-lactamase VIM-11 from a Pseudomonas aeruginosa clinical strain (2007), Antimicrob. Agents Chemother., 52, 2250-2252.
[Hugonnet 2007] Hugonnet, J.E.; Blanchard, J.S. Irreversible inhibition of the Mycobacterium tuberculosis beta-lactamase by clavulanate (2007), Biochemistry, 46, 11998-12004.
[Bae 2007] Bae, I.K.; Lee, Y-N.; Jeong, S.H.; Hong, S.G.; Lee, J.H.; Lee, S.H.; Kim, H.J.; Youn, H. Genetic and biochemical characterization of GES-5, an extended-spectrum class A beta-lactamase from Klebsiella pneumoniae (2007), Diagn. Microbiol. Infect. Dis., 58, 465-468.
[Michaux 2008] Michaux, C.; Massant, J.; Kerff, F.; Frere, J.M.; Docquier, J.D.; Vandenberghe, I.; Samyn, B.; Pierrard, A.; Feller, G.; Charlier, P.; Van Beeumen, J.; Wouters, J. Crystal structure of a cold-adapted class C beta-lactamase (2008), FEBS J., 275, 1687-1697.
[Ishii 2007] Ishii, Y.; Galleni, M.; Ma, L.; Frere, J.-M.; Yamaguchi, K. Biochemical characterisation of the CTX-M-14 beta-lactamase (2007), Int. J. Antimicrob. Agents, 29, 159-164.
[Rodriguez 2007] Rodriguez, M.M.; Power, P.; Bauvois, C.; Di Conza, J.; Ayala, J.A.; Galleni, M.; Gutkind, G. Characterisation of KLUA-9, a beta-lactamase from extended-spectrum cephalosporin-susceptible Kluyvera ascorbata, and genetic organisation of blaKLUA-9 (2007), Int. J. Antimicrob. Agents, 29, 332-337.
[Beceiro 2007] Beceiro, A.; Perez-Llarena, F.-J.; Perez, A.; Tomas, M.; Fernandez, A.; Mallo, S.; Villanueva, R.; Bou, G. Molecular characterization of the gene encoding a new AmpC beta-lactamase in Acinetobacter baylyi (2007), J. Antimicrob. Chemother., 59, 996-1000.
[Juan 2008] Juan, C.; Beceiro, A.; Gutiérrez, O.; Albertí, S.; Garau, M.; Pérez, J.L.; Bou, G.; Oliver, A. Characterization of the new metallo-beta-lactamase VIM-13 and its integron-borne gene from a Pseudomonas aeruginosa clinical isolate in Spain (2008), Antimicrob. Agents Chemother., 52, 3589-3596.
[Koh 2008] Koh, T.H.; Yamaguchi, K.; Ishii, Y. Characterisation of the metallo-beta-lactamase VIM-6 and its genetic support (2008), Int. J. Antimicrob. Agents, 32, 446-449.
[Tsuchimochi 2008] Tsuchimochi, N.; Takuma, T.; Shimono, N.; Nagasaki, Y.; Uchida, Y.; Harada, M. Antimicrobial susceptibility and molecular epidemiological analysis of clinical strains of Pseudomonas aeruginosa (2008), J. Infect. Chemother., 14, 99-104.
[Mendonca 2008] Mendonca, N.; Manageiro, V.; Bonnet, R.; Canica, M. Biochemical characterization of SHV-55, an extended-spectrum class a beta -lactamase from Klebsiella pneumoniae (2008), Antimicrob. Agents Chemother., 52, 1897-1898.
[Samuelsen 2008b] Samuelsen, O.; Castanheira, M.; Walsh, T.R.; Spencer, J. Kinetic characterization of VIM-7, a divergent member of the VIM metallo-beta -lactamase family (2008), Antimicrob. Agents Chemother., 52, 2905-2908.
[Perilli 2008] Perilli, M.; Celenza, G.; De Santis, F.; Pellegrini, C.; Forcella, C.; Rossolini, G.M.; Stefani, S.; Amicosante, G. E240V substitution increases catalytic efficiency toward ceftazidime in a new natural TEM-type extended-spectrum beta -lactamase, TEM-149, from Enterobacter aerogenes and Serratia marcescens clinical isolates (2008), Antimicrob. Agents Chemother., 52, 915-919.
[Mammeri 2009] Mammeri, H.; Galleni, M.; Nordmann, P. Role of the Ser-287-Asn replacement in the hydrolysis spectrum extension of AmpC beta -lactamases in Escherichia coli (2009), Antimicrob. Agents Chemother., 53, 323-326.
[Nagano 2009] Nagano, Y.; Nagano, N.; Wachino, J.; Ishikawa, K.; Arakawa, Y. Novel chimeric beta -lactamase CTX-M-64, a hybrid of CTX-M-15-like and CTX-M-14 beta -lactamases, found in a Shigella sonnei strain resistant to various oxyimino-cephalosporins, including ceftazidime (2009), Antimicrob. Agents Chemother., 53, 69-74.
[Poirel 2009] Poirel, L.; Rodriguez-Martinez, J.; Plesiat, P.; Nordmann, P. Naturally occurring class A beta -lactamases from the Burkholderia cepacia complex (2009), Antimicrob. Agents Chemother., 53, 876-882.
[Leonard 2008] Leonard, D.A.; Hujer, A.M.; Smith, B.A.; Schneider, K.D.; Bethel, C.R.; Hujer, K.M.; Bonomo, R.A. The role of OXA-1 beta -lactamase Asp66 in the stabilization of the active-site carbamate group and in substrate turnover (2008), Biochem. J., 410, 455-462.
[Bebrone 2008] Bebrone, C.; Anne, C.; Kerff, F.; Garau, G.; De Vriendt, K.; Lantin, R.; Devreese, B.; Van Beeumen, J.; Dideberg, O.; Frere, J.; Galleni, M. Mutational analysis of the zinc- and substrate-binding sites in the CphA metallo-beta -lactamase from Aeromonas hydrophila (2008), Biochem. J., 414, 151-159.
[Lejeune 2008] Lejeune, A.; Pain, R.H.; Charlier, P.; Frere, J.; Matagne, A. TEM-1 beta -lactamase folds in a nonhierarchical manner with transient non-native interactions involving the C-terminal region (2008), Biochemistry, 47, 1186-1193.
[Hu 2009a] Hu, Z.; Spadafora, L.J.; Hajdin, C.E.; Bennett, B.; Crowder, M.W. Structure and mechanism of copper- and nickel-substituted analogues of metallo-beta -lactamase L1 (2009), Biochemistry, 48, 2981-2989.
[Chen 2009] Chen, Y.; Cheng, J.; Wang, Q.; Ye, Y.; Li, J.; Zhang, X. ACT-3, a novel plasmid-encoded class C beta -lactamase in a Klebsiella pneumoniae isolate from China (2009), Int. J. Antimicrob. Agents, 33, 95-96.
[Perez-Llarena 2008] Perez-Llarena, F.J.; Cartelle, M.; Mallo, S.; Beceiro, A.; Perez, A.; Villanueva, R.; Romero, A.; Bonnet, R.; Bou, G. Structure-function studies of arginine at position 276 in CTX-M beta -lactamases (2008), J. Antimicrob. Chemother., 61, 792-797.
[Badarau 2008] Badarau, A.; Page, M.I. Loss of enzyme activity during turnover of the Bacillus cereus beta -lactamase catalyzed hydrolysis of beta -lactams due to loss of zinc ion (2008), J. Biol. Inorg. Chem., 13, 919-928.
[De Luca 2010] De Luca, F.; Giraud-Morin, C.; Rossolini, G.M.; Docquier, J.D.; Fosse, T. Genetic and biochemical characterization of TRU-1, the endogenous class C beta-lactamase from Aeromonas enteropelogenes (2010), Antimicrob. Agents Chemother., 54, 1547-1554.
[Baurin 2009] Baurin, S.; Vercheval, L.; Bouillenne, F.; Falzone, C.; Brans, A.; Jacquamet, L.; Ferrer, J.L.; Sauvage, E.; Dehareng, D.; Frere, J.M.; Charlier, P.; Galleni, M.; Kerff, F. Critical role of tryptophan 154 for the activity and stability of class D beta-lactamases (2009), Biochemistry, 48, 11252-11263.
[Docquier 2009] Docquier, J.D.; Calderone, V.; De Luca, F.; Benvenuti, M.; Giuliani, F.; Bellucci, L.; Tafi, A.; Nordmann, P.; Botta, M.; Rossolini, G.M.; Mangani, S. Crystal structure of the OXA-48 beta-lactamase reveals mechanistic diversity among class D carbapenemases (2009), Chem. Biol., 16, 540-547.
[De Wals 2009] De Wals, P.Y.; Doucet, N.; Pelletier, J.N. High tolerance to simultaneous active-site mutations in TEM-1 beta-lactamase: Distinct mutational paths provide more generalized beta-lactam recognition (2009), Protein Sci., 18, 147-160.
[Lassaux 2011] Lassaux, P.; Traore, D.A.; Loisel, E.; Favier, A.; Docquier, J.D.; Sohier, J.S.; Laurent, C.; Bebrone, C.; Frere, J.M.; Ferrer, J.L.; Galleni, M. Biochemical and structural characterization of the subclass B1 metallo-beta-lactamase VIM-4 (2011), Antimicrob. Agents Chemother., 55, 1248-1255.
[Borgianni 2011] Borgianni, L.; Prandi, S.; Salden, L.; Santella, G.; Hanson, N.D.; Rossolini, G.M.; Docquier, J.D. Genetic context and biochemical characterization of the IMP-18 metallo-beta-lactamase identified in a Pseudomonas aeruginosa isolate from the United States (2011), Antimicrob. Agents Chemother., 55, 140-145.
[Santella 2011] Santella, G.; Docquier, J.D.; Gutkind, G.; Rossolini, G.M.; Radice, M. Purification and biochemical characterization of IMP-13 metallo-beta-lactamase (2011), Antimicrob. Agents Chemother., 55, 399-401.
[Fonseca 2011] Fonseca, F.; Arthur, C.J.; Bromley, E.H.; Samyn, B.; Moerman, P.; Saavedra, M.J.; Correia, A.; Spencer, J. Biochemical characterization of Sfh-I, a subclass B2 metallo-beta-lactamase from Serratia fonticola UTAD54 (2011), Antimicrob. Agents Chemother., 55, 5392-5395.
[Lee 2011] Lee, K.; Yum, J.H.; Yong, D.; Jeong, S.H.; Rossolini, G.M.; Docquier, J.D.; Chong, Y. Biochemical characterization of the TEM-107 extended-spectrum beta-lactamase in a Klebsiella pneumoniae isolate from South Korea (2011), Antimicrob. Agents Chemother., 55, 5930-5932.
[Bonnin 2012] Bonnin, R.A.; Ocampo-Sosa, A.A.; Poirel, L.; Guet-Revillet, H.; Nordmann, P. Biochemical and genetic characterization of carbapenem-hydrolyzing beta-lactamase OXA-229 from Acinetobacter bereziniae (2012), Antimicrob. Agents Chemother., 56, 3923-3927.
[Oguri 2014] Oguri, T.; Furuyama, T.; Okuno, T.; Ishii, Y.; Tateda, K.; Bonomo, R.A.; Shimizu-Ibuka, A. Crystal structure of Mox-1, a unique plasmid-mediated class C beta-lactamase with hydrolytic activity towards moxalactam (2014), Antimicrob. Agents Chemother., 58, 3914-3920.
[Zhang 2014] Zhang, Y.L.; Yang, K.W.; Zhou, Y.J.; LaCuran, A.E.; Oelschlaeger, P.; Crowder, M.W. Diaryl-substituted azolylthioacetamides: Inhibitor discovery of New Delhi metallo-beta-lactamase-1 (NDM-1) (2014), ChemMedChem, 9, 2445-2448.
[Makena 2015] Makena, A.; Brem, J.; Pfeffer, I.; Geffen, R.E.; Wilkins, S.E.; Tarhonskaya, H.; Flashman, E.; Phee, L.M.; Wareham, D.W.; Schofield, C.J. Biochemical characterization of New Delhi metallo-beta-lactamase variants reveals differences in protein stability (2015), J. Antimicrob. Chemother., 70, 463-469.
[Cha 2016] Cha, S.S.; An, Y.J. Crystal structure of EstSRT1, a family VIII carboxylesterase displaying hydrolytic activity toward oxyimino cephalosporins (2016), Biochem. Biophys. Res. Commun., 478, 818-824 .
[Bansal 2017] Bansal, A.; Kar, D.; Pandey, S.D.; Matcha, A.; Kumar, N.G.; Nathan, S.; Ghosh, A.S. A tyrosine residue along with a glutamic acid of the omega-like loop governs the beta-lactamase activity of MSMEG_4455 in Mycobacterium smegmatis (2017), Protein J., 36, 220-227 .